Reaction: S-adenosyl-L-homocysteine (MNXM1102167) + tRNAs-with-N7-methyl-guanine (MNXM722289) = S-adenosyl-L-methionine (MNXM1363767) + tRNA-Holder (MNXM722275)
Not balanced or not checked.

The same reaction in each source database:
- ModelSEED: S-Adenosyl-L-methionine + tRNA-Holder = S-Adenosyl-homocysteine + tRNAs-with-N7-methyl-guanine

Names: tRNA (guanine-N7-)-methyltransferase; S-adenosyl-L-methionine:tRNA (guanine-N7-)-methyltransferase; TRNA-GUANINE-N7--METHYLTRANSFERASE-RXN.g; tRNA (guanine(46)-N(7))-methyltransferase
EC numbers: 2.1.1.33 (tRNA (guanine(46)-N(7))-methyltransferase)
Source identifiers: ModelSEED rxn38815
MetaNetX MNXR182555
